Regulon: AllR regulon
Species: Salmonella typhimurium LT2
Database: RegPrecise 3
Biological process: Allantoin utilization
Effector: Allantoin
Regulator family: IclR
Regulator locus tag: STM0516
Regulog: AllR - Enterobacteriales
Regulator type: Transcription factor
Regulation mode: repressor
Size: 12 genes in 3 operons
Method: comparative genomics reconstruction; positions are relative to the first gene's start codon

Regulated operons:
- allA-allR. Site: TTGGAAAAATATTCCAA at -121 (score 6.6). Genes: allA (STM0515): ureidoglycolate hydrolase; allR (STM0516): transcriptional repressor of allantoin utilization.
- allS. Site: TTGGAATATTTTTCCAA at -122 (score 6.6). Genes: allS (STM0514): DNA-binding transcriptional activator of the allD operon.
- gcl-hyi-glxR-STM0520-ybbV-ybbW-allB-ybbY-glxK. Site: TTGGAAACTTTTTCCAA at -37 (score 6.4). Genes: gcl (STM0517): glyoxylate carboligase; hyi (STM0518): hydroxypyruvate isomerase; glxR (STM0519): tartronic semialdehyde reductase; STM0520: putative permease; ybbV (STM0521): putative cytoplasmic protein; ybbW (STM0522): putative allantoin transporter, NCS1 family; allB (STM0523): allantoinase; ybbY (STM0524): putative allantoin transporter; glxK (STM0525): glycerate kinase II.
